EC 4.2.3.185: ent-atiserene synthase (BRENDA)

Protein:
- KSL4 (A0A1Z3GBK8); Isodon rubescens [Jin 2017]

Substrates and products:
- ent-copalyl diphosphate -> ent-atiserene + diphosphate; Isodon rubescens [Jin 2017]

Source tissue:
- leaf (high expression level); Isodon rubescens [Jin 2017]

Cloning:
- expression in Escherichia coli; Isodon rubescens [Jin 2017]

Names used:
- kaurene synthase 4; Isodon rubescens [Jin 2017]
- KSL4; Isodon rubescens [Jin 2017]

References:
[Jin 2017] Jin, B.; Cui, G.; Guo, J.; Tang, J.; Duan, L.; Lin, H.; Shen, Y.; Chen, T.; Zhang, H.; Huang, L. Functional diversification of kaurene synthase-like genes in Isodon rubescens (2017), Plant Physiol., 174, 943-955 .